One subsystem of Ankrah2021 - Genome scale metabolic model of Drosophila gut microbe Acetobacter pomorum (BioModels MODEL2002040003), a genome-scale metabolic model of Acetobacter pomorum: 1 reaction and 2 genes.

1. Methylamine:oxygen oxidoreductase (deaminating) (copper-containing), EC 1.4.9.1
   H2O + Methylamine + O2 -> Formaldehyde + Hydrogen peroxide + Ammonium  (cytoplasm)
   Genes: ApDm4_0350 and ApDm4_0353

Subsystem: Methane metabolism